hsa-miR-518e-3p
Homo sapiens, miRTarBase

Content: experimentally tested microRNA to target interactions; genes are those of the organism named

Weak evidence from HITS-CLIP, PMID 19536157 (3):
- CAPS2 (calcyphosine 2)
- DMGDH (dimethylglycine dehydrogenase)
- VSNL1 (visinin like 1)

Weak evidence from HITS-CLIP, PMID 23313552 (2):
MICOS10, PGM2L1

Weak evidence from HITS-CLIP, PMID 23824327 (1):
NCKAP5

Weak evidence from PAR-CLIP, PMID 21572407 (1):
ZNF275

Weak evidence from PAR-CLIP, PMID 22012620 (1):
- CSNK2A1 (casein kinase 2 alpha 1)

Weak evidence from PAR-CLIP, PMID 23446348 (1):
- TYRO3 (TYRO3 protein tyrosine kinase)

Weak evidence from PAR-CLIP, PMID 26701625 (1):
- RUSF1 (RUS family member 1)
